Reaction: D-glyceraldehyde-3-phosphate aldose-ketose-isomerase
KEGG reaction R01015

[Equation]
D-Glyceraldehyde 3-phosphate <=> Glycerone phosphate

[Compounds]
* Glycerone phosphate (C00111, C3H7O6P)
* D-Glyceraldehyde 3-phosphate (C00118, C3H7O6P)

[Substrate-product pairs]
* Glycerone phosphate / D-Glyceraldehyde 3-phosphate (RC00423)

[Pathways]
* Glycolysis / Gluconeogenesis (map00010)
* Fructose and mannose metabolism (map00051)
* Inositol phosphate metabolism (map00562)
* Carbon fixation by Calvin cycle (map00710)
* Metabolic pathways (map01100)
* Biosynthesis of secondary metabolites (map01110)
* Microbial metabolism in diverse environments (map01120)
* Carbon metabolism (map01200)
* Biosynthesis of amino acids (map01230)

[Modules]
* Glycolysis (Embden-Meyerhof pathway), glucose => pyruvate (M00001)
* Glycolysis, core module involving three-carbon compounds (M00002)
* Gluconeogenesis, oxaloacetate => fructose-6P (M00003)
* Reductive pentose phosphate cycle (Calvin cycle) (M00165)

[Enzymes]
* triose-phosphate isomerase (EC 5.3.1.1)

[Orthologs]
* triosephosphate isomerase (TIM) (TPI, tpiA, K01803): human TPI1; budding yeast TPI1; Arabidopsis TIM, TPI; E. coli tpiA

[Cross-references]
* RHEA: 18588
